MNXR157380: Fatty Acid Beta Oxidation (C18->C18Oh), Mitochondrial

Reaction: (3S)-hydroxyoctadecanoyl-CoA + FADH2 + 2 H(+) = octadecanoyl-CoA + FAD + H2O
Mass and charge balanced.

The same reaction in each source database:
- BiGG FAOXC18C18OHm (Fatty Acid Beta Oxidation (C18->C18Oh), Mitochondrial): Flavin adenine dinucleotide reduced + (S)-3-Hydroxyoctadecanoyl-CoA = Flavin adenine dinucleotide oxidized + H2O H2O + Stearoyl-CoA (n-C18:0CoA)
- VMH FAOXC18C18OHm: Water + Flavin adenine dinucleotide oxidized + Stearoyl-CoA (n-C18:0CoA) => Flavin adenine dinucleotide reduced + (S)-3-Hydroxyoctadecanoyl-CoA
